MNXR113788: S-adenosyl-L-methionine:benzoate O-methyltransferase

Reaction: S-adenosyl-L-homocysteine (MNXM1102167) + methyl benzoate (MNXM61842) = S-adenosyl-L-methionine (MNXM1363767) + benzoate (MNXM217)
Mass and charge balanced.
EC numbers: 2.1.1.273 (benzoate O-methyltransferase)

The same reaction in each source database:
- KEGG R10447 (S-adenosyl-L-methionine:benzoate O-methyltransferase): S-Adenosyl-L-methionine + Benzoate <=> S-Adenosyl-L-homocysteine + Methyl benzoate
- MetaCyc RXN-6722: S-adenosyl-L-methionine + benzoate => methyl benzoate + S-adenosyl-L-homocysteine
- Rhea 36099: benzoate + S-adenosyl-L-methionine = methyl benzoate + S-adenosyl-L-homocysteine
- ModelSEED rxn24198 (RXN-6722.c; S-adenosyl-L-methionine:benzoate O-methyltransferase): S-Adenosyl-L-methionine + Benzoate = S-Adenosyl-homocysteine + methylbenzoate
